Regulon: ManR2 regulon
Species: Pseudoalteromonas atlantica T6c
Database: RegPrecise 3
Biological process: Mannosides utilization; Mannose utilization
Effector: Mannose
Regulator family: LacI
Regulator locus tag: Patl_0121
Regulog: ManR2 - Alteromonadales
Regulator type: Transcription factor
Regulation mode: repressor
Size: 8 genes in 3 operons
Method: comparative genomics reconstruction; positions are relative to the first gene's start codon

Regulated operons:
- mnnA1-manP-manI-mnnA1-mnnA1. Sites: TACTGTAATCGATAACAAAA at -228 (score 6); AATTGTAATCGATTACAATT at -133 (score 6.7). Genes: mnnA1 (Patl_0120): Alpha-1,2-mannosidase; manP (Patl_0119): Predicted mannose transporter, GGP family; manI (Patl_0118): D-mannose isomerase (EC 5.3.1.7); mnnA1 (Patl_0117): Alpha-1,2-mannosidase; mnnA1 (Patl_0116): Alpha-1,2-mannosidase.
- omp(Man)-mnnA2. Site: AATTGTAATCGATTACATTT at -165 (score 6.8). Genes: omp(Man) (Patl_0122): Mannosides-regulated TonB-dependent outer membrane receptor; mnnA2 (Patl_0123): Alpha-1,2-mannosidase.
- manR2. Sites: AATTGTAATCGATTACAATT at -239 (score 6.7); TTTTGTTATCGATTACAGTA at -144 (score 6). Genes: manR2 (Patl_0121): Transcriptional regulator of mannoside utilization, variant 2, LacI family.
